4-hydroxy-7-oxo-5-heptenoic acid lactone
Homo sapiens, Comparative Toxicogenomics Database, MeSH C000604795

4-hydroxy-7-oxo-5-heptenoic acid lactone results in increased expression of mRNA:
- C3, C5, CD46, CD55, CFB, HMOX1, NQO1 (PMID 29883119)

4-hydroxy-7-oxo-5-heptenoic acid lactone results in increased expression of protein:
- C3, CD59, CFB, NFE2L2 (PMID 29883119)

4-hydroxy-7-oxo-5-heptenoic acid lactone results in increased secretion of protein:
- VEGFA (PMID 27806561)

Effects on cell and tissue processes:
- 4-hydroxy-7-oxo-5-heptenoic acid lactone results in increased endothelial tube morphogenesis, in Human Umbilical Vein Endothelial Cells, Cells, Cultured (PMID 27806561)
- [Glutathione binds to 4-hydroxy-7-oxo-5-heptenoic acid lactone] which results in increased endothelial tube morphogenesis, in Human Umbilical Vein Endothelial Cells, Cells, Cultured (PMID 27806561)
- 4-hydroxy-7-oxo-5-heptenoic acid lactone results in decreased glutathione biosynthetic process, in Retinal Pigment Epithelium, Cell Line (PMID 29883119)
- 4-hydroxy-7-oxo-5-heptenoic acid lactone affects glutathione metabolic process, in Retinal Pigment Epithelium, Cell Line (PMID 27806561)
- [4-hydroxy-7-oxo-5-heptenoic acid lactone affects glutathione metabolic process] which results in decreased abundance of Glutathione, in Retinal Pigment Epithelium, Cell Line (PMID 27806561)
- 4-hydroxy-7-oxo-5-heptenoic acid lactone results in increased membrane attack complex, in Retinal Pigment Epithelium, Cell Line (PMID 29883119)
- 4-hydroxy-7-oxo-5-heptenoic acid lactone results in increased positive regulation of cell death, in Retinal Pigment Epithelium, Cell Line (PMID 27806561)
- 4-hydroxy-7-oxo-5-heptenoic acid lactone results in increased positive regulation of cell population proliferation, in Retinal Pigment Epithelium, Cell Line (PMID 27806561)
- 4-hydroxy-7-oxo-5-heptenoic acid lactone results in increased positive regulation of endothelial cell migration, in Human Umbilical Vein Endothelial Cells, Cells, Cultured (PMID 27806561)
- [Glutathione binds to 4-hydroxy-7-oxo-5-heptenoic acid lactone] which results in increased positive regulation of endothelial cell migration, in Human Umbilical Vein Endothelial Cells, Cells, Cultured (PMID 27806561)
- [Glutathione binds to 4-hydroxy-7-oxo-5-heptenoic acid lactone] which results in increased positive regulation of endothelial cell proliferation, in Human Umbilical Vein Endothelial Cells, Cells, Cultured (PMID 27806561)
- 4-hydroxy-7-oxo-5-heptenoic acid lactone results in increased positive regulation of reactive oxygen species biosynthetic process, in Retinal Pigment Epithelium, Cell Line (PMID 27806561)
- Acetylcysteine inhibits the reaction [4-hydroxy-7-oxo-5-heptenoic acid lactone results in increased positive regulation of reactive oxygen species biosynthetic process], in Retinal Pigment Epithelium, Cell Line (PMID 27806561)
